Target: DNAJA2
Organism: Homo sapiens
Identifier: O60884
Protein name: DnaJ homolog subfamily A member 2

Regulation collected from pathway and interaction resources:
Binding partners, no direction known: CFTR [HINT, SPIKE; PMID 17110338, 26618866, 17145710]; DNAJA4 [HINT, IntAct, Lit-BM-17; PMID 33961781, 25036637]; NUDC [HINT, IntAct, Lit-BM-17; PMID 33961781, 25036637]

Intercellular roles and location: intracellular, transmembrane